EC 3.4.21.104: mannan-binding lectin-associated serine protease-2 (BRENDA) (part 3 of 3)
Reaction: Selective cleavage after Arg223 in complement component C2 (-Ser-Leu-Gly-Arg-/-Lys-Ile-Gln-Ile) and after Arg76 in complement component C4 (-Gly-Leu-Gln-Arg-/-Ala-Leu-Glu-Ile)

Protein in Rattus norvegicus: Masp2 (Q9JJS8) [Feinberg 2003, Sorensen 2005, Phillips 2009, Nan 2017]; studied in [Chen 2004, Gal 2007, Unterberger 2007, Girija 2007, Krarup 2007, Venkatraman Girija 2010]
Reaction and mechanism in Rattus norvegicus: Selective cleavage after Arg223 in complement component C2 (-Ser-Leu-Gly-Arg-/-Lys-Ile-Gln-Ile) and after Arg76 in complement component C4 (-Gly-Leu-Gln-Arg-/-Ala-Leu-Glu-Ile) (mechanism) [Feinberg 2003]; Selective cleavage after Arg223 in complement component C2 (-Ser-Leu-Gly-Arg-/-Lys-Ile-Gln-Ile) and after Arg76 in complement component C4 (-Gly-Leu-Gln-Arg-/-Ala-Leu-Glu-Ile) (substrate recognition mechanism, mechanism of complement cascade activation) [Chen 2004]
Natural substrates and products in Rattus norvegicus: Protein + H2O -> ? (enzyme circulates as a complex with mannose-binding protein, minimal functional unit for complement activation is a ASP homodimer bound to two mannose-binding protein trimeric subunits, complex is formed more readily in the presence of Ca2+) [Feinberg 2003]; complement component C2 + H2O -> 2 fragments of complement component C2 (involved in activation of complement cascade) [Chen 2004]; complement component C4 + H2O -> 2 fragments of complement C4 (involved in activation of complement cascade) [Chen 2004]; complement component C2 + H2O -> ? [Gal 2007, Krarup 2007, Phillips 2009]; complement component C4 + H2O -> ? [Gal 2007, Krarup 2007, Phillips 2009]; the enzyme binds to the mannan-binding lectin, the complex activates the lectin pathway of the complement system, MASP-2 is the major protease of the lectin pathway besides MASP-1 and the minor component MASP-3, autoactivation of MASP-2 is the first step in the complement cascade, MASP-3 might be able to downregulate MASP-2 activity, overview [Gal 2007]; the enzyme is part of the lectin pathway of the complement system, it is also capable of promoting fibrinogen turnover by cleavage of prothrombin, generating thrombin [Krarup 2007]; plasminogen + H2O -> plasmin + propeptide of thrombin (activation) [Krarup 2007]; prekallikrein + H2O -> kallikrein + propeptide of thrombin (activation) [Krarup 2007]; prothrombin + H2O -> thrombin + propeptide of thrombin (activation of thrombin covalentyl bound to a bacterial cell surface) [Krarup 2007]
Substrates and products in Rattus norvegicus: Protein + H2O -> ? [Feinberg 2003]; complement component C2 + H2O -> 2 fragments of complement component C2 (only the activated enzyme binds to C2-component; product: C2a and C2b fragments, preferred substrate) [Chen 2004]; complement component C4 + H2O -> 2 fragments of complement C4 (no activity of the enzyme complexed with myelin basic protein before complex activation by binding to a suitable carbohydrate ligand; product: C4a fragment, an N-terminal portion, and C4b fragment, the activated form) [Chen 2004]; complement component C2 + H2O -> ? (product: the complement C3 convertase C4bC2b is generated by cleavage of complement C4 and complement C2) [Sorensen 2005]; complement component C4 + H2O -> ? (product: the complement C3 convertase C4bC2b is generated by cleavage of complement C4 and complement C2) [Sorensen 2005]; substrate specificity, overview [Gal 2007]; MASP-2 interactions with wild-type and mutant ficolins, overview [Girija 2007]; MASP2 acts in a mannan-bound MBL/MASP2 complex [Krarup 2007]; Phe-Pro-Arg-7-amido-4-methylcoumarin + H2O -> ? [Krarup 2007]; plasminogen + H2O -> plasmin + propeptide of thrombin [Krarup 2007]; prekallikrein + H2O -> kallikrein + propeptide of thrombin [Krarup 2007]; prothrombin + H2O -> thrombin + propeptide of thrombin (cleavage scheme, overview) [Krarup 2007]; Val-Leu-Lys-7-amido-4-methylcoumarin + H2O -> ? [Krarup 2007]
Metals and ions in Rattus norvegicus: Ca2+ (enables dimerization) [Sorensen 2005]; Ca2+ (Ca2+-dependent dimerization, Ca2+ is bound to the distal end of the CUB1 module of MAp19 and of MASP-2) [Gal 2007]; Ca2+ (activates) [Krarup 2007]
Activators (+) in Rattus norvegicus: autoactivation activity is enhanced by complex formation with myelin basic protein, thus myelin basic protein has a regulating function [Chen 2004]; ficolin (MASP-2 interactions and activation activity with wild-type and mutant ficolins, overview) [Girija 2007]; ficolin [Venkatraman Girija 2010, Phillips 2009]; mannose-binding lectin [Venkatraman Girija 2010]; mannan-binding lectin [Phillips 2009]; in the lectin pathway MASP-2 autoactivates [Phillips 2009]
Inhibitors (-) in Rattus norvegicus: myelin basic protein (no activity with substrate C4-component of the enzyme complexed with myelin basic protein before activation of the complex by binding to a suitable carbohydrate ligand) [Chen 2004]; C1-inhibitor [Gal 2007]; MASP-3 might be able to downregulate MASP-2 activity [Gal 2007]
KM in Rattus norvegicus: recombinant MASP-2K: kinetics of free enzyme and enzyme complexed with myelin basic protein [Chen 2004]; kinetics of MASP-2 interactions with wild-type and mutant ficolins, overview [Girija 2007]
Localisation in Rattus norvegicus: extracellular [Chen 2004]; MASP-2 is associated with mannan-binding lectin II [Sorensen 2005]
Source tissue in Rattus norvegicus: liver [Chen 2004, Sorensen 2005]; blood plasma [Sorensen 2005]
Post-translational modification in Rattus norvegicus: proteolytic modification (zymogen is cleaved into the catalytically active protease) [Feinberg 2003]; glycoprotein [Chen 2004]; proteolytic modification (autoproteolytic activation of the zymogen, cleavage site contains a Lys residue near the C-terminus, cleavage into 2 fragements, a larger N-termnal and a smaller C-terminal one, the latter contains the protease active site, autoactivation activity is enhanced by complex formation with myelin basic protein) [Chen 2004]; proteolytic modification (the enzyme performs autoactivation) [Gal 2007]
Variants in Rattus norvegicus: construction of an enzymatically inactive enzyme, also not exhibiting autocatalytic activity, by substitution of the active size catalytic Ser residue with alanine, i.e. MASP-2A, construction of a zymogen with reduced autoproteolytic activity by substitution of the Arg residue at the autocatalytic cleavage site with lysine, i.e. MASP-2K [Chen 2004]; R424K (site-directed mutagenesis, the mutant shows a reduced autoactivation rate, due to more slowly autoactivation reaction compared to the wild-type enzyme, with reduced zymogen activation during biosynthesis, secretion, and purification) [Girija 2007]; S613A (site-directed mutagenesis, the mutant zymogen cannot autoactivate and is secreted in the zymogen form) [Girija 2007]; construction of a truncated active enzyme form [Krarup 2007]; R424K (site-directed mutagenesis, mutation at the zymogen cleavage site, yielding an active form of MASP2 that is secreted as zymogen but is more stable than wild-type MASP2, since it only autoactivates in complex with MBL upon binding to a suitable surface) [Krarup 2007]
Subunits in Rattus norvegicus: dimer (crystallographic experiments) [Feinberg 2003]; dimer (2 * 74000, SDS-PAGE, homodimers are stable in the presence of Ca2+) [Sorensen 2005]; dimer (Ca2+-dependent homodimerization, no formation of heterodimers between MASP-2 and MAp19, eventhough they share the same N-terminal domains) [Gal 2007]; enzyme structure and domain organization: CUB1 module, EGF module, CUB2 module, CCP1, CCP2, and serine protease domains, overview [Gal 2007]; homodimer [Phillips 2009]
Molecular weight in Rattus norvegicus: 74000 Da (2 * 74000, SDS-PAGE, homodimers are stable in the presence of Ca2+) [Sorensen 2005]; 74150 Da (monomer, calculated from amino acid sequence) [Sorensen 2005]; 90000 Da (SDS-PAGE) [Phillips 2009]
pH optimum in Rattus norvegicus: 7.5 (assay at) [Girija 2007]
Temperature optimum in Rattus norvegicus: 37 °C (assay at) [Girija 2007]
Crystal structure in Rattus norvegicus: hanging drop vapor diffusion method in the presence of Ca2+ [Feinberg 2003]; structures of Ca2+-bound MASP dimers. Solution structures of the CUB1-EGF-CUB2 dimer indicate that the two CUB2 domains are tilted by 90 degreees compared with the crystal structures. Solution structures of the full-length MASP dimers in their zymogen and activated forms reveal similar structures that are much more bent than anticipated. MASP-2 and its activator MASP-1 are flexible at multiple sites and this flexibility may permit both intra- and inter-complex activation [Nan 2017]
Cloning in Rattus norvegicus: the MASP-2 catalytic SP-domain is encoded by a single exon, evolutionary aspects, overview [Gal 2007]; MASP-2 promoter sequence analysis, phylogenetic analysis, expression regulation involves Stat3 and StatB, Stat3 is more important, overview [Unterberger 2007]; expression of catalytically active and inactive wild-type and mutant MASP-2 zymogens in CHO cells, enzyme secretion [Girija 2007]; expression of mutant enzyme R424K in CHO cells [Krarup 2007]; expressed in Chinese hamster ovary cells, recombinant wild type rat MASP-2 is toxic to producing Chinese hamster ovary cells and autoactivates during biosynthesis [Venkatraman Girija 2010]
Purification in Rattus norvegicus: MASP-2K mutant, inhibited in autoproteolytic activation, by affinity chromatography on an myelin basic protein-resin [Chen 2004]; secreted recombinant catalytically active and inactive wild-type and mutant MASP-2 zymogens from CHO cell culture medium [Girija 2007]; Ni-Sepharose column chromatography [Venkatraman Girija 2010]
Names used in Rattus norvegicus: MASP-2 [Feinberg 2003, Chen 2004, Sorensen 2005, Gal 2007, Unterberger 2007, Girija 2007, Venkatraman Girija 2010, Phillips 2009]; MBP-associated serine protease-2 [Chen 2004]; mannan-binding lectin-associated serine protease-2 [Sorensen 2005]; Mannan-binding lectin associated serine protease-2 [Unterberger 2007]; MASP2 [Unterberger 2007, Krarup 2007]; mannose-binding lectin-associated-serine protease-2 [Girija 2007]; MBL-associated-serine protease-2 [Girija 2007]; MBL-associated serine protease 2 [Krarup 2007]; MASP-2A (catalytically inactive form in which the active site serine at position 613 has been replaced by alanine) [Venkatraman Girija 2010]; MASP-2K (catalytically active form in which the arginine residue at the cleavage site for zymogen activation (Arg424) has been changed to a lysine residue to slow down the rate of spontaneous autoactivation during biosynthesis) [Venkatraman Girija 2010]; MBL-associated serine protease-2 [Venkatraman Girija 2010, Phillips 2009]

Protein in Mus musculus: studied in [Iwaki 2005, Takahashi 2007, Iwaki 2006]; Masp2 (Q91WP0) [Unterberger 2007, Asgari 2014, Oroszlan 2016]
Natural substrates and products in Mus musculus: complement component C4 + H2O -> 2 fragments of complement C4 [Iwaki 2005]; C2 complement component + H2O -> ? [Takahashi 2007]; C4 complement component + H2O -> ? [Takahashi 2007]; binding of MBL or ficolins to the cell surface carbohydrates of microbes initiates MASP activation, autoactivation of MASP-2 is the first step in the complement cascade, overview [Takahashi 2007]; complement component C2 + H2O -> ? [Iwaki 2006]; complement component C4 + H2O -> ? [Iwaki 2006]; the enzyme binds to the mannan-binding lectin, the complex activates the lectin pathway of the complement system, overview, a truncated form of MASP-2, named small MBL-associated protein, sMAP, is also associated with MBL/ficolin-MASP complexes, MASP-2 is essential for the activation of C4 and sMAP plays a regulatory role in the activation of the lectin pathway, overview [Iwaki 2006]
Substrates and products in Mus musculus: complement component C4 + H2O -> 2 fragments of complement C4 (activated MBL-MASP-2 complex) [Iwaki 2005]; complement component C2 + H2O -> ? (formation of C3 convertase C4b2a) [Takahashi 2007]; complement component C4 + H2O -> ? (formation of C3 convertase C4b2a) [Takahashi 2007]; MASP-2 acts in complex with mannan-binding lectin, MBL, a truncated form of MASP-2, named small MBL-associated protein, sMAP, is also associated with MBL/ficolin-MASP complexes, overview [Iwaki 2006]; no substrate: complement factor D [Oroszlan 2016]
Metals and ions in Mus musculus: Ca2+ [Iwaki 2005]; Na+ [Iwaki 2005]; Ca2+ (activates) [Iwaki 2006]
Activators (+) in Mus musculus: mannan-binding lectin (a C-type serum lectin acting as a pattern recognition molecule, associated to MASPs, binding triggers activation of MASPs, overview) [Takahashi 2007]; ficolins (are pattern recognition proteins acting in innate immunity, and triggering the activation of the lectin complement pathway through MBL-associated serine proteases) [Iwaki 2006]; mannose-binding lectin (MBL, is a pattern recognition protein acting in innate immunity, and triggering the activation of the lectin complement pathway through MBL-associated serine proteases) [Iwaki 2006]
Function in Mus musculus: physiological function (effect of MASP-2 deficiency in an isogenic mouse model of renal transplantation. Wild-type kidneys grafted into wild-type recipients develop acute renal failure. Wild-type grafts transplanted into MASP-2-deficient recipients show significantly better kidney function, less C3 deposition, and less ischemia reperfusion injury. In the absence of donor or recipient complement C4, the wild-type to wild-type phenotype is preserved, indicating that the MASP-2-mediated damage is independent of C4 activation. In mice deficient for both MASP-2 and C4, the protection from postoperative acute renal failure is no greater than in mice with MASP-2 deficiency alone. Injury occurs through MASP-2-dependent activation events independent of C4) [Asgari 2014]; physiological function (MASP-2 is not an activator of complement factor D) [Oroszlan 2016]
Localisation in Mus musculus: extracellular [Iwaki 2006]
Source tissue in Mus musculus: serum [Iwaki 2006]
Post-translational modification in Mus musculus: proteolytic modification (autoactivation, autoactivation of the recombinant enzyme during purification) [Iwaki 2005]; proteolytic modification (the enzyme performs autoactivation) [Takahashi 2007]
Variants in Mus musculus: construction of MASP-2-deficient mice [Iwaki 2005]; construction of MASP-2-deficient mice, MASP-2-deficient mice show reduced activity for C3 deposition on the surface of mannan and zymosan, lectin complement pathway and phenotype, overview [Takahashi 2007]; when recombinant sMAP and recombinant MASP-2 reconstitute the MBL-MASP-sMAP complex in deficient serum, the binding of these recombinant proteins to MBL is competitive, and the C4 cleavage activity of the MBL-MASP-sMAP complex is restored by the addition of rMASP-2, whereas the addition of rsMAP attenuates the activity [Iwaki 2006]
Subunits in Mus musculus: x * 87000, proenzyme form, SDS-PAGE, 1 * 52000, heavy enzyme chain, active enzyme form, SDS-PAGE [Iwaki 2005]; enzyme structure and domain organization: CUB1 module, EGF module, CUB2 module, CCP1, CCP2, and serine protease domains, overview [Takahashi 2007]
Molecular weight in Mus musculus: 52000 Da (x * 87000, proenzyme form, SDS-PAGE, 1 * 52000, heavy enzyme chain, active enzyme form, SDS-PAGE) [Iwaki 2005]; 87000 Da (x * 87000, proenzyme form, SDS-PAGE, 1 * 52000, heavy enzyme chain, active enzyme form, SDS-PAGE) [Iwaki 2005]
pH optimum in Mus musculus: 7.4 (assay at) [Iwaki 2005, Iwaki 2006]
Temperature optimum in Mus musculus: 37 °C (assay at) [Iwaki 2005, Iwaki 2006]
Cloning in Mus musculus: expression using a Drosophila melanogaster expression system, C4-cleavage activity reconstitution of the enzyme-deficient mutant by addition of recombinant enzyme to deficient serum [Iwaki 2005]; MASP-2 genetic structure, overview [Takahashi 2007]; MASP-2 promoter sequence analysis, phylogenetic analysis, expression regulation involves Stat3 and StatB, Stat3 is more important, overview [Unterberger 2007]
Renaturation in Mus musculus: reconstitution of the MBL-MASP-sMAP complex using recombinant proteins, overview [Iwaki 2006]
Names used in Mus musculus: MASP-2 [Iwaki 2005, Takahashi 2007, Unterberger 2007, Iwaki 2006]; MBL-associated serine protease [Iwaki 2005, Takahashi 2007]; Mannan-binding lectin associated serine protease-2 [Unterberger 2007]; MASP2 [Unterberger 2007, Asgari 2014]

Protein in Cyprinus carpio: MASP2 (Q3V5Q0) [Nakao 2006]
Natural substrates and products in Cyprinus carpio: complement component C4 + H2O -> complement component C4b + ? [Nakao 2006]; MASP-2 is associated with two mannose-binding lectin homologues, one, designated GalBL, corresponds to the MBL-like molecule with the galactose specificity, the other is an authentic MBL with mannose specificity, overview, bony fish have developed a diverged set of MBL homologs, which function in the lectin complement pathway [Nakao 2006]
Substrates and products in Cyprinus carpio: complement component C4 + H2O -> complement component C4b + ? (no formation of C4i) [Nakao 2006]
Metals and ions in Cyprinus carpio: Ca2+ [Nakao 2006]
pH optimum in Cyprinus carpio: 7.4 (assay at) [Nakao 2006]
Temperature optimum in Cyprinus carpio: 25 °C (assay at) [Nakao 2006]
Cloning in Cyprinus carpio: MASP2, DNA and amino acid sequence determination and anaylsis, phylogenetic analysis, MASP2 arose before the emergence of bony fish [Nakao 2006]
Names used in Cyprinus carpio: MASP2 [Nakao 2006]

Protein in Trypanosoma cruzi: studied in [Cestari 2009]
Natural substrates and products in Trypanosoma cruzi: complement component C2 + H2O -> complement component C2b + ? [Cestari 2009]
Inhibitors (-) in Trypanosoma cruzi: the complement C2 receptor inhibitor trispanning protein extracellular domain 1 inhibits MASP2 cleavage of C2 complement factor, the addition of 0.0015 mM of ed1 peptide, a 3fold molar excess over C2, completely inhibits C2 cleavage by recombinant MASP2 [Cestari 2009]
Function in Trypanosoma cruzi: physiological function (lectin pathway activation by Trypanosoma cruzi requires the MASP2 activity resulting in C2 complement factor cleavage) [Cestari 2009]
Source tissue in Trypanosoma cruzi: epimastigote [Cestari 2009]
Names used in Trypanosoma cruzi: MASP2 [Cestari 2009]; MBL-associated serine protease 2 [Cestari 2009]

References:
[Feinberg 2003] Feinberg, H.; Uitdehaag, J.C.M.; Davies, J.M.; Wallis, R.; Drickamer, K.; Weis, W.I. Crystal structure of the CUB1-EGF-CUB2 region of mannose-binding protein associated serine protease-2 (2003), EMBO J., 22, 2348-2359.
[Chen 2004] Chen, C.B.; Wallis, R. Two mechanisms for mannose-binding protein modulation of the activity of its associated serine proteases (2004), J. Biol. Chem., 279, 26058-26065.
[Iwaki 2005] Iwaki, D.; Fujita, T. Production and purification of recombinants of mouse MASP-2 and sMAP (2005), J. Endotoxin Res., 11, 47-50.
[Sorensen 2005] Sorensen, R.; Thiel, S.; Jensenius, J.C. Mannan-binding-lectin-associated serine proteases, characteristics and disease associations (2005), Semin. Immunopathol., 27, 299-319.
[Takahashi 2007] Takahashi, M.; Mori, S.; Shigeta, S.; Fujita, T. Role of MBL-associated serine protease (MASP) on activation of the lectin complement pathway (2007), Adv. Exp. Med. Biol., 598, 93-104.
[Gal 2007] Gal, P.; Barna, L.; Kocsis, A.; Zavodszky, P. Serine proteases of the classical and lectin pathways: similarities and differences (2007), Immunobiology, 212, 267-277.
[Unterberger 2007] Unterberger, C.; Hanson, S.; Klingenhoff, A.; Oesterle, D.; Frankenberger, M.; Endo, Y.; Matsushita, M.; Fujita, T.; Schwaeble, W.; Weiss, E.H.; Ziegler-Heitbrock, L.; Stover, C. Stat3 is involved in control of gene expression (2007), Biochem. Biophys. Res. Commun., 364, 1022-1025.
[Nakao 2006] Nakao, M.; Kajiya, T.; Sato, Y.; Somamoto, T.; Kato-Unoki, Y.; Matsushita, M.; Nakata, M.; Fujita, T.; Yano, T. Lectin pathway of bony fish complement: identification of two homologs of the mannose-binding lectin associated with MASP2 in the common carp (Cyprinus carpio) (2006), J. Immunol., 177, 5471-5479.
[Iwaki 2006] Iwaki, D.; Kanno, K.; Takahashi, M.; Endo, Y.; Lynch, N.J.; Schwaeble, W.J.; Matsushita, M.; Okabe, M.; Fujita, T. Small mannose-binding lectin-associated protein plays a regulatory role in the lectin complement pathway (2006), J. Immunol., 177, 8626-8632.
[Girija 2007] Girija, U.V.; Dodds, A.W.; Roscher, S.; Reid, K.B.; Wallis, R. Localization and characterization of the mannose-binding lectin (MBL)-associated-serine protease-2 binding site in rat ficolin-A: equivalent binding sites within the collagenous domains of MBLs and ficolins (2007), J. Immunol., 179, 455-462.
[Krarup 2007] Krarup, A.; Wallis, R.; Presanis, J.S.; Gal, P.; Sim, R.B. Simultaneous activation of complement and coagulation by MBL-associated serine protease 2 (2007), PLoS ONE, 2, e623.
[Venkatraman Girija 2010] Venkatraman Girija, U.; Furze, C.; Toth, J.; Schwaeble, W.J.; Mitchell, D.A.; Keeble, A.H.; Wallis, R. Engineering novel complement activity into a pulmonary surfactant protein (2010), J. Biol. Chem., 285, 10546-10552.
[Phillips 2009] Phillips, A.E.; Toth, J.; Dodds, A.W.; Girija, U.V.; Furze, C.M.; Pala, E.; Sim, R.B.; Reid, K.B.; Schwaeble, W.J.; Schmid, R.; Keeble, A.H.; Wallis, R. Analogous interactions in initiating complexes of the classical and lectin pathways of complement (2009), J. Immunol., 182, 7708-7717.
[Cestari 2009] Cestari, I.d.o.s..S.; Krarup, A.; Sim, R.B.; Inal, J.M.; Ramirez, M.I. Role of early lectin pathway activation in the complement-mediated killing of Trypanosoma cruzi (2009), Mol. Immunol., 47, 426-437.
[Asgari 2014] Asgari, E.; Farrar, C.; Lynch, N.; Ali, Y.; Roscher, S.; Stover, C.; Zhou, W.; Schwaeble, W.; Sacks, S. Mannan-binding lectin-associated serine protease 2 is critical for the development of renal ischemia reperfusion injury and mediates tissue injury in the absence of complement C4 (2014), FASEB J., 28, 3996-4003.
[Oroszlan 2016] Oroszlan, G.; Kortvely, E.; Szakacs, D.; Kocsis, A.; Dammeier, S.; Zeck, A.; Ueffing, M.; Zavodszky, P.; Pal, G.; Gal, P.; Dobo, J. MASP-1 and MASP-2 do not activate pro-factor D in resting human blood, whereas MASP-3 is a potential activator kinetic analysis involving specific MASP-1 and MASP-2 inhibitors (2016), J. Immunol., 196, 857-865 .
[Nan 2017] Nan, R.; Furze, C.M.; Wright, D.W.; Gor, J.; Wallis, R.; Perkins, S.J. Flexibility in mannan-binding lectin-associated serine proteases-1 and -2 provides insight on lectin pathway activation (2017), Structure, 25, 364-375 .